HLX
Type: protein
Organism: Homo sapiens
Identifier: Q14774
Protein name: H2.0-like homeobox protein

Curated causal relations that act on it:
1. POU5F1 (POU domain, class 5, transcription factor 1) represses the expression of HLX by transcriptional regulation (indirect).
  Evidence (PMID 17068183; Homo sapiens, embryonic stem cell): To enhance our understanding of the molecular basis of this differentiation event in humans, we used a functional genomics approach involving RNA interference-mediated suppression of OCT4 function in a human ESC line and analysis of the resulting transcriptional profiles to identify OCT4-dependent genes in human cells. We detected altered expression of >1,000 genes, including targets regulated directly by OCT4 either positively (NANOG, SOX2, REX1, LEFTB, LEFTA/EBAF DPPA4, THY1, and TDGF1) or negatively (CDX2, EOMES, BMP4, TBX18, Brachyury [T], DKK1, HLX1, GATA6, ID2, and DLX5), as well as targets for the OCT4-associated stem cell regulators SOX2 and NANOG.